epigallocatechin gallate
Bos taurus, Comparative Toxicogenomics Database, MeSH C045651

Epigallocatechin gallate results in increased expression of protein:
- HMOX1 (PMID 16243536)

Interactions in context:
- epigallocatechin gallate inhibits the reaction [IL1B protein results in increased expression of ADAMTS4 mRNA] (PMID 16206353)
- 6-chloro-2,3,4,9-tetrahydro-1H-carbazole-1-carboxamide inhibits the reaction [epigallocatechin gallate inhibits the reaction [Lipopolysaccharides results in increased expression of BAX protein]] (PMID 36056792)
- Acetylcysteine inhibits the reaction [[epigallocatechin gallate co-treated with arsenite] affects the localization of BAX protein] (PMID 26375285)
- CAT protein inhibits the reaction [[epigallocatechin gallate co-treated with arsenite] affects the localization of BAX protein] (PMID 26375285)
- [epigallocatechin gallate co-treated with arsenite] affects the localization of BAX protein (PMID 26375285)
- epigallocatechin gallate inhibits the reaction [Lipopolysaccharides results in increased expression of BAX protein] (PMID 36056792)
- 6-chloro-2,3,4,9-tetrahydro-1H-carbazole-1-carboxamide inhibits the reaction [epigallocatechin gallate inhibits the reaction [Lipopolysaccharides results in decreased expression of BCL2 protein]] (PMID 36056792)
- epigallocatechin gallate inhibits the reaction [Lipopolysaccharides results in decreased expression of BCL2 protein] (PMID 36056792)
- 6-chloro-2,3,4,9-tetrahydro-1H-carbazole-1-carboxamide inhibits the reaction [epigallocatechin gallate inhibits the reaction [Lipopolysaccharides results in increased expression of CASP1 mRNA]] (PMID 36056792)
- 6-chloro-2,3,4,9-tetrahydro-1H-carbazole-1-carboxamide inhibits the reaction [epigallocatechin gallate inhibits the reaction [Lipopolysaccharides results in increased expression of CASP1 protein]] (PMID 36056792)
- epigallocatechin gallate inhibits the reaction [Lipopolysaccharides results in increased expression of CASP1 mRNA] (PMID 36056792)
- epigallocatechin gallate inhibits the reaction [Lipopolysaccharides results in increased expression of CASP1 protein] (PMID 36056792)
- 6-chloro-2,3,4,9-tetrahydro-1H-carbazole-1-carboxamide inhibits the reaction [epigallocatechin gallate inhibits the reaction [Lipopolysaccharides results in increased cleavage of CASP3 protein]] (PMID 36056792)
- Acetylcysteine inhibits the reaction [[epigallocatechin gallate co-treated with arsenite] results in increased activity of CASP3 protein] (PMID 26375285)
- [epigallocatechin gallate co-treated with arsenite] results in increased activity of CASP3 protein (PMID 26375285)
- epigallocatechin gallate inhibits the reaction [Lipopolysaccharides results in increased cleavage of CASP3 protein] (PMID 36056792)
- Acetylcysteine inhibits the reaction [epigallocatechin gallate promotes the reaction [arsenite results in increased activity of CASP8 protein]] (PMID 26375285)
- epigallocatechin gallate promotes the reaction [arsenite results in increased activity of CASP8 protein] (PMID 26375285)
- Acetylcysteine inhibits the reaction [epigallocatechin gallate promotes the reaction [arsenite results in increased activity of CASP9 protein]] (PMID 26375285)
- epigallocatechin gallate promotes the reaction [arsenite results in increased activity of CASP9 protein] (PMID 26375285)
- 6-chloro-2,3,4,9-tetrahydro-1H-carbazole-1-carboxamide inhibits the reaction [epigallocatechin gallate inhibits the reaction [Lipopolysaccharides results in decreased expression of CAT mRNA]] (PMID 36056792)
- benzyloxycarbonylleucyl-leucyl-leucine aldehyde inhibits the reaction [[epigallocatechin gallate co-treated with arsenite] results in decreased expression of CAT protein] (PMID 26375285)
- CAT protein inhibits the reaction [[epigallocatechin gallate co-treated with arsenite] results in increased cleavage of PARP1 protein] (PMID 26375285)
- [epigallocatechin gallate co-treated with arsenite] results in decreased expression of and results in decreased activity of CAT protein (PMID 26375285)
- epigallocatechin gallate inhibits the reaction [Lipopolysaccharides results in decreased expression of CAT mRNA] (PMID 36056792)
- pyrazolanthrone inhibits the reaction [[epigallocatechin gallate co-treated with arsenite] results in decreased expression of and results in decreased activity of CAT protein] (PMID 26375285)
- epigallocatechin gallate inhibits the reaction [IL1B protein results in decreased expression of COL2A1 mRNA] (PMID 16206353)
- 6-chloro-2,3,4,9-tetrahydro-1H-carbazole-1-carboxamide inhibits the reaction [epigallocatechin gallate inhibits the reaction [Lipopolysaccharides results in increased secretion of IL1B protein]] (PMID 36056792)
- epigallocatechin gallate inhibits the reaction [IL1B protein results in decreased expression of TGFBR2 mRNA] (PMID 16206353)
- epigallocatechin gallate inhibits the reaction [IL1B protein results in increased expression of MMP1 mRNA] (PMID 16206353)
- epigallocatechin gallate inhibits the reaction [IL1B protein results in increased expression of NOS2 mRNA] (PMID 16206353)
- epigallocatechin gallate inhibits the reaction [IL1B protein results in increased phosphorylation of MAPK1 protein] (PMID 16206353)
- epigallocatechin gallate inhibits the reaction [IL1B protein results in increased phosphorylation of MAPK3 protein] (PMID 16206353)
- epigallocatechin gallate inhibits the reaction [Lipopolysaccharides results in increased secretion of IL1B protein] (PMID 36056792)
- epigallocatechin gallate promotes the reaction [IL1B protein results in increased expression of PTGS2 mRNA] (PMID 16206353)
- 6-chloro-2,3,4,9-tetrahydro-1H-carbazole-1-carboxamide inhibits the reaction [epigallocatechin gallate inhibits the reaction [Lipopolysaccharides results in increased secretion of IL6 protein]] (PMID 36056792)
- epigallocatechin gallate inhibits the reaction [Lipopolysaccharides results in increased secretion of IL6 protein] (PMID 36056792)
- 6-chloro-2,3,4,9-tetrahydro-1H-carbazole-1-carboxamide inhibits the reaction [epigallocatechin gallate inhibits the reaction [Lipopolysaccharides results in increased expression of MPO protein]] (PMID 36056792)
- epigallocatechin gallate inhibits the reaction [Lipopolysaccharides results in increased expression of MPO protein] (PMID 36056792)
- 6-chloro-2,3,4,9-tetrahydro-1H-carbazole-1-carboxamide inhibits the reaction [epigallocatechin gallate inhibits the reaction [Lipopolysaccharides results in increased expression of NLRP3 mRNA]] (PMID 36056792)
- 6-chloro-2,3,4,9-tetrahydro-1H-carbazole-1-carboxamide inhibits the reaction [epigallocatechin gallate inhibits the reaction [Lipopolysaccharides results in increased expression of NLRP3 protein]] (PMID 36056792)
- epigallocatechin gallate inhibits the reaction [Lipopolysaccharides results in increased expression of NLRP3 mRNA] (PMID 36056792)
- epigallocatechin gallate inhibits the reaction [Lipopolysaccharides results in increased expression of NLRP3 protein] (PMID 36056792)
- [epigallocatechin gallate co-treated with arsenite] results in increased cleavage of PARP1 protein (PMID 26375285)
- 6-chloro-2,3,4,9-tetrahydro-1H-carbazole-1-carboxamide inhibits the reaction [epigallocatechin gallate inhibits the reaction [Lipopolysaccharides results in increased expression of PYCARD mRNA]] (PMID 36056792)
- epigallocatechin gallate inhibits the reaction [Lipopolysaccharides results in increased expression of PYCARD mRNA] (PMID 36056792)
- 6-chloro-2,3,4,9-tetrahydro-1H-carbazole-1-carboxamide inhibits the reaction [epigallocatechin gallate inhibits the reaction [Lipopolysaccharides results in decreased expression of SOD2 mRNA]] (PMID 36056792)
- epigallocatechin gallate inhibits the reaction [Lipopolysaccharides results in decreased expression of SOD2 mRNA] (PMID 36056792)
- 6-chloro-2,3,4,9-tetrahydro-1H-carbazole-1-carboxamide inhibits the reaction [epigallocatechin gallate inhibits the reaction [Lipopolysaccharides results in increased secretion of TNF protein]] (PMID 36056792)
- epigallocatechin gallate inhibits the reaction [Lipopolysaccharides results in increased secretion of TNF protein] (PMID 36056792)

Effects on cell and tissue processes:
- 6-chloro-2,3,4,9-tetrahydro-1H-carbazole-1-carboxamide inhibits the reaction [epigallocatechin gallate inhibits the reaction [Lipopolysaccharides results in increased apoptotic process]], in Endometrium, Epithelial Cells (PMID 36056792)
- Acetylcysteine inhibits the reaction [[epigallocatechin gallate co-treated with arsenite] results in increased apoptotic process], in Aorta, Endothelial Cells, Cells, Cultured (PMID 26375285)
- CAT protein inhibits the reaction [[epigallocatechin gallate co-treated with arsenite] results in increased apoptotic process], in Aorta, Endothelial Cells, Cells, Cultured (PMID 26375285)
- [epigallocatechin gallate co-treated with arsenite] results in increased apoptotic process, in Aorta, Endothelial Cells, Cells, Cultured (PMID 26375285)
- epigallocatechin gallate inhibits the reaction [Lipopolysaccharides results in increased apoptotic process], in Endometrium, Epithelial Cells (PMID 36056792)
- pyrazolanthrone inhibits the reaction [[epigallocatechin gallate co-treated with arsenite] results in increased apoptotic process], in Aorta, Endothelial Cells, Cells, Cultured (PMID 26375285)
- epigallocatechin gallate results in decreased ATP hydrolysis activity, in Retina, Rod Cell Outer Segment (PMID 25917043)
- epigallocatechin gallate results in increased cell death, in Aorta, Endothelial Cells, Cells, Cultured (PMID 26375285)
- epigallocatechin gallate promotes the reaction [Adenosine Diphosphate results in decreased cellular respiration], in Retina, Rod Cell Outer Segment (PMID 25917043)
- [epigallocatechin gallate co-treated with arsenite] results in increased lipid catabolic process, in Aorta, Endothelial Cells, Cells, Cultured (PMID 26375285)
- 6-chloro-2,3,4,9-tetrahydro-1H-carbazole-1-carboxamide inhibits the reaction [epigallocatechin gallate inhibits the reaction [Lipopolysaccharides results in increased reactive oxygen species biosynthetic process]], in Endometrium, Epithelial Cells (PMID 36056792)
- CAT protein inhibits the reaction [[epigallocatechin gallate co-treated with arsenite] results in increased reactive oxygen species biosynthetic process], in Aorta, Endothelial Cells, Cells, Cultured (PMID 26375285)
- [epigallocatechin gallate co-treated with arsenite] results in increased reactive oxygen species biosynthetic process, in Aorta, Endothelial Cells, Cells, Cultured (PMID 26375285)
- epigallocatechin gallate inhibits the reaction [Lipopolysaccharides results in increased reactive oxygen species biosynthetic process], in Endometrium, Epithelial Cells (PMID 36056792)
- pyrazolanthrone inhibits the reaction [[epigallocatechin gallate co-treated with arsenite] results in increased reactive oxygen species biosynthetic process], in Aorta, Endothelial Cells, Cells, Cultured (PMID 26375285)
- [epigallocatechin gallate co-treated with arsenite] results in increased superoxide dismutase activity, in Aorta, Endothelial Cells, Cells, Cultured (PMID 26375285)
- epigallocatechin gallate results in increased superoxide dismutase activity, in Aorta, Endothelial Cells, Cells, Cultured (PMID 26375285)
